MNXR184418: reaction in the MetaNetX namespace

Reaction: PigJ-pyrrole-2-carboxylate (MNXM1101008) + Malonyl-acyl-carrierprotein- (MNXM731940) = PigH-3-oxo-3-1H-pyrrol-2-yl-propanoate (MNXM1101028) + CO2 (MNXM13) + ACP (MNXM740696)
Not balanced or not checked.

The same reaction in each source database:
- ModelSEED rxn42099: Malonyl-acyl-carrierprotein- + PigJ-pyrrole-2-carboxylate = CO2 + ACP + PigH-3-oxo-3-1H-pyrrol-2-yl-propanoate
